A biochemical reaction

Equation:
UDP-glucose + 1,3-alpha-D-Glucan <=> UDP + 1,3-alpha-D-Glucan

Compounds:
  UDP (C00015, C9H14N2O12P2)
  UDP-glucose (C00029, C15H24N2O17P2)
  1,3-alpha-D-Glucan (C02616, (C6H10O5)n)

Substrate-product pairs:
  UDP / UDP-glucose (RC00005)

Name of this reaction: UDPglucose:alpha-D-(1,3)-glucan 3-alpha-D-glucosyltransferase
KEGG reaction R03996

Enzymes:
  alpha-1,3-glucan synthase (EC 2.4.1.183)

Comment:
  Same as: R06045

Cross-references:
  RHEA: 19752
